Glucosamine hydrochloride
KEGG drug D08022
Also called: Artrox (TN)

Properties:
Formula: C6H13NO5. HCl
Exact mass: 215.0561
Mol weight: 215.63

Efficacy:
Antirheumatic

Classification:
Anatomical Therapeutic Chemical (ATC) classification > M MUSCULO-SKELETAL SYSTEM > M01 ANTIINFLAMMATORY AND ANTIRHEUMATIC PRODUCTS > M01A ANTIINFLAMMATORY AND ANTIRHEUMATIC PRODUCTS, NON-STEROIDS > M01AX Other antiinflammatory and antirheumatic agents, non-steroids > M01AX05 Glucosamine

Comment:
ATC code: M01AX05
Chemical structure group: DG00760

Cross-references:
CAS: 66-84-2
PubChem: 96024715
LigandBox: D08022
NIKKAJI: J237.204E
